Compound: Glycyl-[peptidyl-carrier protein]
KEGG compound C22362
Also called: Glycyl-[pcp]

Properties
* Formula: C2H4NOSR

Reactions
* Glycyl-AMP + Peptidyl-carrier protein <=> AMP + Glycyl-[peptidyl-carrier protein] (R12722, EC 6.2.1.66)
* ATP + Glycine + Peptidyl-carrier protein <=> AMP + Diphosphate + Glycyl-[peptidyl-carrier protein] (R12723, EC 6.2.1.66)

Comment
* Generic compound in reaction hierarchy
* R = PCP (peptidyl carrier protein)

Cross-references
* PubChem: 497619722
